Organism: Bacillales
Source: RegPrecise 3
Regulator type: Transcription factor
Regulation mode: repressor
Genomes: Bacillus clausii KSM-K16 (6 genes); Oceanobacillus iheyensis HTE831 (6 genes); Bacillus subtilis subsp. subtilis str. 168 (6 genes); Bacillus cereus ATCC 14579 (2 genes); Geobacillus kaustophilus HTA426 (6 genes); Bacillus halodurans C-125 (6 genes); Bacillus licheniformis DSM 13 (6 genes); Bacillus pumilus SAFR-032 (6 genes); Paenibacillus sp. JDR-2 (6 genes); Bacillus amyloliquefaciens FZB42 (6 genes); Anoxybacillus flavithermus WK1 (6 genes)
Most common sites: CGGGACATAATATGTCTGCGAGGGACGTTATATGTCC, CGGGACATAATGTAACCATACGGGACGTATTTAGACC, CGGGACGTTTTTTGTCATAGCGGGACATATAATGTCC, TGGGACACAAAATGTCACTACGGGACGTAAAGTGACC, AGGAATTTTTTATGGCACTGCGGGACATAATATGTCA, CGGGACATAATATGTCATACCGGGACATAAAATGTCC

Regulated gene orthologs, most conserved first:
- cggR (Transcriptional regulator of central glycolytic gene, SorC family): 11 of 11 genomes (ABC3022, OB2439, BSU33950, BC5141, GK3059, BH3561, BLi03666, BPUM_3058, Pjdr2_0176, RBAM_031310, Aflv_2519)
- gapA (NAD-dependent glyceraldehyde-3-phosphate dehydrogenase (EC 1.2.1.12)): 11 of 11 genomes (ABC3021, OB2438, BSU33940, BC5140, GK3058, BH3560, BLi03665, BPUM_3057, Pjdr2_0177, RBAM_031300, Aflv_2518)
- pgk (Phosphoglycerate kinase (EC 2.7.2.3)): 10 of 11 genomes (ABC3020, OB2437, BSU33930, GK3057, BH3559, BLi03664, BPUM_3056, Pjdr2_0178, RBAM_031290, Aflv_2517)
- tpiA (Triosephosphate isomerase (EC 5.3.1.1)): 10 of 11 genomes (ABC3019, OB2436, BSU33920, GK3056, BH3558, BLi03663, BPUM_3055, Pjdr2_0179, RBAM_031280, Aflv_2516)
- pgm (2,3-bisphosphoglycerate-independent phosphoglycerate mutase (EC 5.4.2.1)): 10 of 11 genomes (ABC3018, OB2435, BSU33910, GK3055, BH3557, BLi03662, BPUM_3054, Pjdr2_0180, RBAM_031270, Aflv_2515)
- eno (Enolase (EC 4.2.1.11)): 10 of 11 genomes (ABC3017, OB2434, BSU33900, GK3054, BH3556, BLi03661, BPUM_3053, Pjdr2_0181, RBAM_031260, Aflv_2514)

Regulog: CggR - Bacillales
Biological process: Glycolysis
Effector: Fructose-1,6-diphosphate
Regulator family: SorC
